Organism: Deinococcus deserti (strain DSM 17065 / CIP 109153 / LMG 22923 / VCD115)

Sub-pathway: acetyl-CoA from acetate
Step 1 of 2: Acetate kinase, gene ackA (Deide_23220), UniProt C1D087, EC 2.7.2.1
  acetate + ATP = acetyl phosphate + ADP [RHEA:11352]
  Cofactors: Mg(2+), Mn(2+)
  Location: Cytoplasm
  Function: Catalyzes the formation of acetyl phosphate from acetate and ATP. Can also catalyze the reverse reaction.
  Evidence for the pathway: by sequence model

Pathway: acetyl-CoA biosynthesis (metabolic intermediate biosynthesis) in Deinococcus deserti (strain DSM 17065 / CIP 109153 / LMG 22923 / VCD115).
